ModelSEED biochemistry: transport reactions without an EC number (part 25 of 32)

5116 reactions.

Homocysteine [inside] <=> Homocysteine [outside]
  homocysteine transport, chloropalst, rxn34383; also called homocysteine transport; obsolete duplicate of rxn33393, rxn34506
H+ [inside] + L-Histidine [inside] <=> H+ [outside] + L-Histidine [outside]
  Amino acid transporter (his-L), chloroplast, rxn34384; MetaCyc RXN-14653; BiGG AGP1_5, GAP1_9, HIP1, HISt2, HISt2m, HISt2r; Rhea 37047, 37048, 37049, 37050; also called Amino acid transporter (his-L); General amino acid permease AGP1; L-histidine reversible transport via proton symport; L-histidine transport in via proton symport; obsolete duplicate of rxn05299, rxn08719, rxn09744
H+ [inside] + L-Isoleucine [inside] <=> H+ [outside] + L-Isoleucine [outside]
  Vacuolar amino acid transporter (ile-L), chloroplast, rxn34385; dG'0 0.0 +/- 1.3 kcal/mol (Group contribution); BiGG AGP1_6, BAP2_2, BAP3_2, GAP1_10, ILEt2, ILEt2r; also called Branched chain amino acid:H+ symporter (Isoleucine); L-isoleucine reversible transport via proton symport; L-isoleucine transport in via proton symport; L-isoleucine transport out via proton symport; obsolete duplicate of rxn05244, rxn08746, rxn13322, rxn34507
Isopentenyldiphosphate [outside] <=> Isopentenyldiphosphate [inside]
  isopentenyl-diphosphate transport, rxn34386; BiGG IPDPtm; also called Isopentenyl diphosphate transport; obsolete duplicate of rxn13332, rxn32834
H+ [inside] + L-Leucine [inside] <=> H+ [outside] + L-Leucine [outside]
  Vacuolar amino acid transporter (leu-L), chloroplast, rxn34387; dG'0 0.0 +/- 1.3 kcal/mol (Group contribution); BiGG AGP1_7, BAP2_3, BAP3_3, GAP1_11, GNP1_4, LEUt2; also called Branched chain amino acid:H+ symporter (Leucine); L-leucine reversible transport via proton symport; L-leucine transport in/out via proton symport; L-leucine transport out via proton symport; obsolete duplicate of rxn05243, rxn08785, rxn13340, rxn34508
linoleic acid (all cis C18:2) n-6 [inside] <=> linoleic acid (all cis C18:2) n-6 [outside]
  linoleic acid transport, chloroplast, rxn34388; also called linoleic acid transport
D-Mannose [inside] <=> D-Mannose [outside]
  mannose transport, chloroplast, rxn34389; BiGG HXT10_4, HXT11_5, HXT13_3, HXT15_3, HXT16_3, HXT17_3; also called D-mannose transport via diffusion; Low-affinity glucose transporter HXT1; mannose transport; obsolete duplicate of rxn08886, rxn12997
H+ [inside] + 5-10-Methenyltetrahydrofolate [inside] <=> H+ [outside] + 5-10-Methenyltetrahydrofolate [outside]
  5,10-Methenyltetrahydrofolate uptake carrier, chloroplast, rxn34390; also called 5,10-Methenyltetrahydrofolate uptake carrier
H+ [outside] + Na+ [inside] <=> H+ [inside] + Na+ [outside]
  Na+/H+ antiporter, chloroplast, rxn34392; MetaCyc TRANS-RXN-101; BiGG NAt3, NAt3_1, NAt3pp, NAt7, NHA1; Rhea 29419, 29420, 29421, 29422; also called Na+/H(+) antiporter; Na+/H+ antiporter; Proton sodium antiport; Sodium/proton antiport; obsolete duplicate of rxn05209, rxn08984, rxn34514
Na+ [inside] <=> Na+ [outside]
  Voltage-sensitive Na+ channel, chloroplast, rxn34393; MetaCyc TRANS-RXN-189; BiGG NAtex; Rhea 34963, 34964, 34965, 34966; also called EX_na1_e; TRANS-RXN-189.ce; Voltage-sensitive Na+ channel; sodium transport via diffusion; obsolete duplicate of rxn08985, rxn10899, rxn34515
NH3 [inside] + H+ [inside] <=> NH3 [outside] + H+ [outside]
  ammonia transport, chloroplast, rxn34394; dG'0 0.0 +/- 0.0 kcal/mol (Group contribution); also called TRANS-RXNBWI-115509.ce; TRANS-RXNBWI-115509.cn; ammonia transport; obsolete duplicate of rxn11158, rxn29254, rxn34516, rxn38753
3-phosphoadenylylsulfate [outside] + Adenosine 3-5-bisphosphate [inside] <=> 3-phosphoadenylylsulfate [inside] + Adenosine 3-5-bisphosphate [outside]
  PAPS:PAP antiporter, chloroplast, rxn34395; also called PAPS:PAP antiporter
Heme [outside] <=> Heme [inside]
  protoheme transport (chloroplast), rxn34396; BiGG PHEMEtiex; also called EX_pheme_e; protoheme transport; protoheme transport irreversible out via diffusion; obsolete duplicate of rxn09116, rxn10919, rxn34521
Phosphate [outside] + Na+ [outside] <=> Phosphate [inside] + Na+ [inside]
  Pi:Na+ symporter, chloroplast, rxn34397; MetaCyc TRANS-RXN66-1159; also called Pi:Na+ symporter; phosphate Na+ symporter; sodium coupled phosphate plasma membrane transport; obsolete duplicate of rxn05210, rxn34522
Palmitoyl-CoA [inside] <=> Palmitoyl-CoA [outside]
  palmitoyl-CoA transport (chloroplast), rxn34398; also called R_Intracellular_Palmitoyl_CoA_transport; palmitoyl-CoA transport; obsolete duplicate of rxn31566, rxn32455, rxn32458
Propionyl-CoA [inside] <=> Propionyl-CoA [outside]
  propanoyl-CoA transport, chloroplast, rxn34399; also called propanoyl-CoA transport; obsolete duplicate of rxn32564, rxn32568, rxn34525
Prephenate [inside] <=> Prephenate [outside]
  prephenate transport, chloroplast, rxn34400; also called prephenate transport
H+ [outside] + Putrescine [inside] <=> H+ [inside] + Putrescine [outside]
  putrecine:proton antiporter (reversible), chloroplast, rxn34402; MetaCyc TRANS-RXN-425; BiGG PTRCt3i; also called putrecine:proton antiporter (reversible); putrescine transport in via proton antiport, irreversible; putrescine:proton antiport; obsolete duplicate of rxn13392
Riboflavin [inside] <=> Riboflavin [outside]
  TRANS-RXNBWI-2.cd, rxn34403; MetaCyc TRANS-RXN2G6Z-79; BiGG RIBFLVtm, U138; Rhea 35015, 35016, 35017, 35018; also called Riboflavin permease; Riboflavin reversible transport; Riboflavin transport; Transport of riboflavin; obsolete duplicate of rxn05224, rxn09715, rxn33018, rxn38697
L-Serine [inside] + Na+ [inside] <=> L-Serine [outside] + Na+ [outside]
  Neutral amino acid transporter (ser-L), chloroplast, rxn34404; MetaCyc RXN0-4083; BiGG SERt4, SERt4pp; Rhea 29575, 29576, 29577, 29578; also called L-serine via sodium symport; L-serine:Na+ symport; Neutral amino acid transporter (ser-L); RXN0-4083.cp; obsolete duplicate of rxn09247, rxn10185, rxn34530
Sulfoquinovosyldiacylglycerol (1-(11Z)-octadecenoyl,2-hexadecanoyl, 18:1(11Z)/16:0) [outside] <=> Sulfoquinovosyldiacylglycerol (1-(11Z)-octadecenoyl,2-hexadecanoyl, 18:1(11Z)/16:0) [inside]
  sulfolipid transport (18:1(11Z)/16:0), rxn34407
Sulfoquinovosyldiacylglycerol (1-(9Z)-octadecenoyl,2-hexadecanoyl, 18:1(9Z)/16:0) [outside] <=> Sulfoquinovosyldiacylglycerol (1-(9Z)-octadecenoyl,2-hexadecanoyl, 18:1(9Z)/16:0) [inside]
  sulfolipid transport (18:1(9Z)/16:0), rxn34408
L-Threonine [inside] + Na+ [inside] <=> L-Threonine [outside] + Na+ [outside]
  Neutral amino acid transporter (thr-L), chloroplast, rxn34409; MetaCyc RXN-22449; BiGG THRt4, THRt4pp; Rhea 69999, 70000, 70001, 70002; also called L-threonine via sodium symport; L-threonine:Na+ symport; Neutral amino acid transporter (thr-L); obsolete duplicate of rxn09306, rxn10186, rxn34535
H+ [inside] + L-Threonine [inside] <=> H+ [outside] + L-Threonine [outside]
  Amino acid transporter (thr-L), chloroplast, rxn34410; dG'0 0.0 +/- 1.2 kcal/mol (Group contribution); MetaCyc TRANS-RXN-72; BiGG AGP1_13, GAP1_19, GNP1_7, TAT1_5, THRt2, THRt2m; Rhea 28883, 28884, 28885, 28886; also called Amino acid transporter (thr-L); General amino acid permease AGP1; L-threonine reversible transport via proton symport; L-threonine transport in via proton symport; obsolete duplicate of rxn05300, rxn09305, rxn09710
H2O [inside] + ATP [inside] + H2S2O3 [inside] => ADP [inside] + Phosphate [inside] + H+ [inside] + H2S2O3 [outside]
  Thiosulfate porter, chloroplast, rxn34412; dG'0 -6.3 +/- 0.1 kcal/mol (eQuilibrator); also called Thiosulfate porter
UDP-galactose [inside] + UMP [outside] <=> UDP-galactose [outside] + UMP [inside]
  UDP-galactose:UMP antiporter, chloroplast, rxn34414; also called UDP-galactose:UMP antiporter
UDP [outside] + UDP-glucose [inside] <=> UDP [inside] + UDP-glucose [outside]
  UDP-glucose antiporter, chloroplast, rxn34415; also called UDP-glucose antiporter
UDP [inside] <=> UDP [outside]
  UDP transport via diffusion, chloroplast, rxn34416; also called TRANS-RXNBWI-115437.ce; UDP transport via diffusion; udp intracellular transport; obsolete duplicate of rxn29340, rxn32230, rxn32236, rxn34537, rxn34547
UMP [inside] <=> UMP [outside]
  UMP transport via diffusion, chloroplast, rxn34417; BiGG UMPtex, UMPtn; Rhea 27926, 27927, 27928, 27929; also called UMP transport; UMP transport via diffusion; obsolete duplicate of rxn09361, rxn09808, rxn29341
H+ [inside] + L-Valine [inside] <=> H+ [outside] + L-Valine [outside]
  Amino acid transporter (val-L), chloroplast, rxn34418; dG'0 0.0 +/- 1.2 kcal/mol (Group contribution); BiGG AGP1_11, BAP2_8, BAP3_8, GAP1_17, VALt2, VALt2m; also called Amino acid transporter (val-L); L-valine reversible transport via proton symport; L-valine transport in via proton symport; Valine reversible transport via proton symport; obsolete duplicate of rxn05669, rxn09374, rxn09707
5-FU [outside] <=> 5-FU [inside]
  nucleobase transport, fluorouracil (extracellular), rxn34419; also called nucleobase transport, fluorouracil
H+ [outside] + 5-Formyltetrahydrofolate [outside] <=> H+ [inside] + 5-Formyltetrahydrofolate [inside]
  5-Formyltetrahydrofolate uptake carrier, plasma membrane, rxn34420; also called 5-Formyltetrahydrofolate uptake carrier
Thiopurine [outside] <=> Thiopurine [inside]
  nucleobase transport, 6-mercaptopurine (extracellular), rxn34421; also called nucleobase transport, 6-mercaptopurine
Citalopram [outside] <=> Citalopram [inside]
  citalopram transport (extracellular), rxn34422; also called citalopram transport
H2O [inside] + GTP [inside] + Fe+2 [outside] <=> Phosphate [inside] + GDP [inside] + H+ [inside] + Fe+2 [inside]
  ferrous iron uptake (GTP-dependent), plasma membrane, rxn34423; dG'0 -6.7 +/- 1.5 kcal/mol (dGPredictor); MetaCyc TRANS-RXN-424; also called G protein coupled Fe2+ transport; ferrous iron uptake (GTP-dependent)
O2 [inside] + 4 H+ [inside] + 4 Fe+2 [inside] <=> 2 H2O [inside] + 4 Fe+3 [outside]
  ferric iron updtake (oxidizing), plasma membrane, rxn34424; also called ferric iron updtake (oxidizing)
Lidocaine [outside] <=> Lidocaine [inside]
  lidocaine transport (extracellular), rxn34425; also called lidocaine transport
Monoethylglycinexylidide [outside] <=> Monoethylglycinexylidide [inside]
  monoethylglycinexylidide transport (extracellular), rxn34426; also called monoethylglycinexylidide transport
H2O [inside] + ATP [inside] + 1-Phosphatidyl-D-myo-inositol (1-(11Z)-octadecenoyl,2-hexadecanoyl, 18:1(11Z)/16:0) [inside] => ADP [inside] + Phosphate [inside] + H+ [inside] + 1-Phosphatidyl-D-myo-inositol (1-(11Z)-octadecenoyl,2-hexadecanoyl, 18:1(11Z)/16:0) [outside]
  Aminophospholipid translocase (pail18111Z160), extracellular, rxn34427; dG'0 -6.3 +/- 0.1 kcal/mol (eQuilibrator); also called Aminophospholipid translocase (pail18111Z160)
H2O [inside] + ATP [inside] + 1-Phosphatidyl-D-myo-inositol (1-(9Z)-octadecenoyl,2-hexadecanoyl, 18:1(9Z)/16:0) [inside] => ADP [inside] + Phosphate [inside] + H+ [inside] + 1-Phosphatidyl-D-myo-inositol (1-(9Z)-octadecenoyl,2-hexadecanoyl, 18:1(9Z)/16:0) [outside]
  Aminophospholipid translocase (pail1819Z160), extracellular, rxn34428; dG'0 -6.3 +/- 0.1 kcal/mol (eQuilibrator); also called Aminophospholipid translocase (pail1819Z160)
H2O [inside] + ATP [inside] + phosphatidylethanolamine (18:0/18:1(9Z)) [inside] => ADP [inside] + Phosphate [inside] + H+ [inside] + phosphatidylethanolamine (18:0/18:1(9Z)) [outside]
  Aminophospholipid translocase (pe1801819Z), extracellular, rxn34429; dG'0 -6.3 +/- 0.1 kcal/mol (eQuilibrator); also called Aminophospholipid translocase (pe1801819Z)
H2O [inside] + ATP [inside] + phosphatidylethanolamine (18:0/18:2(9Z,12Z)) [inside] => ADP [inside] + Phosphate [inside] + H+ [inside] + phosphatidylethanolamine (18:0/18:2(9Z,12Z)) [outside]
  Aminophospholipid translocase (pe1801829Z12Z), extracellular, rxn34430; dG'0 -6.3 +/- 0.1 kcal/mol (eQuilibrator); also called Aminophospholipid translocase (pe1801829Z12Z)
H2O [inside] + ATP [inside] + phosphatidylethanolamine (18:0/18:3(5Z,9Z,12Z)) [inside] => ADP [inside] + Phosphate [inside] + H+ [inside] + phosphatidylethanolamine (18:0/18:3(5Z,9Z,12Z)) [outside]
  Aminophospholipid translocase (pe1801835Z9Z12Z), extracellular, rxn34431; dG'0 -6.3 +/- 0.1 kcal/mol (eQuilibrator); also called Aminophospholipid translocase (pe1801835Z9Z12Z)
H2O [inside] + ATP [inside] + phosphatidylethanolamine (18:0/18:4(5Z,9Z,12Z,15Z)) [inside] => ADP [inside] + Phosphate [inside] + H+ [inside] + phosphatidylethanolamine (18:0/18:4(5Z,9Z,12Z,15Z)) [outside]
  Aminophospholipid translocase (pe1801845Z9Z12Z15Z), extracellular, rxn34432; dG'0 -6.3 +/- 0.1 kcal/mol (eQuilibrator); also called Aminophospholipid translocase (pe1801845Z9Z12Z15Z)
H2O [inside] + ATP [inside] + phosphatidylethanolamine (18:1(11Z)/18:1(9Z)) [inside] => ADP [inside] + Phosphate [inside] + H+ [inside] + phosphatidylethanolamine (18:1(11Z)/18:1(9Z)) [outside]
  Aminophospholipid translocase (pe18111Z1819Z), extracellular, rxn34433; dG'0 -6.3 +/- 0.1 kcal/mol (eQuilibrator); also called Aminophospholipid translocase (pe18111Z1819Z)
H2O [inside] + ATP [inside] + phosphatidylethanolamine (18:1(11Z)/18:2(9Z,12Z)) [inside] => ADP [inside] + Phosphate [inside] + H+ [inside] + phosphatidylethanolamine (18:1(11Z)/18:2(9Z,12Z)) [outside]
  Aminophospholipid translocase (pe18111Z1829Z12Z), extracellular, rxn34434; dG'0 -6.3 +/- 0.1 kcal/mol (eQuilibrator); also called Aminophospholipid translocase (pe18111Z1829Z12Z)
H2O [inside] + ATP [inside] + phosphatidylethanolamine (18:1(11Z)/18:3(5Z,9Z,12Z)) [inside] => ADP [inside] + Phosphate [inside] + H+ [inside] + phosphatidylethanolamine (18:1(11Z)/18:3(5Z,9Z,12Z)) [outside]
  Aminophospholipid translocase (pe18111Z1835Z9Z12Z), extracellular, rxn34435; dG'0 -6.3 +/- 0.1 kcal/mol (eQuilibrator); also called Aminophospholipid translocase (pe18111Z1835Z9Z12Z)
H2O [inside] + ATP [inside] + phosphatidylethanolamine (18:1(11Z)/18:4(5Z,9Z,12Z,15Z)) [inside] => ADP [inside] + Phosphate [inside] + H+ [inside] + phosphatidylethanolamine (18:1(11Z)/18:4(5Z,9Z,12Z,15Z)) [outside]
  Aminophospholipid translocase (pe18111Z1845Z9Z12Z15Z), extracellular, rxn34436; dG'0 -6.3 +/- 0.1 kcal/mol (eQuilibrator); also called Aminophospholipid translocase (pe18111Z1845Z9Z12Z15Z)
H2O [inside] + ATP [inside] + phosphatidylethanolamine (18:1(9Z)/18:1(9Z)) [inside] => ADP [inside] + Phosphate [inside] + H+ [inside] + phosphatidylethanolamine (18:1(9Z)/18:1(9Z)) [outside]
  Aminophospholipid translocase (pe1819Z1819Z), extracellular, rxn34437; dG'0 -6.3 +/- 0.1 kcal/mol (eQuilibrator); also called Aminophospholipid translocase (pe1819Z1819Z)
H2O [inside] + ATP [inside] + phosphatidylethanolamine (18:1(9Z)/18:2(9Z,12Z)) [inside] => ADP [inside] + Phosphate [inside] + H+ [inside] + phosphatidylethanolamine (18:1(9Z)/18:2(9Z,12Z)) [outside]
  Aminophospholipid translocase (pe1819Z1829Z12Z), extracellular, rxn34438; dG'0 -6.3 +/- 0.1 kcal/mol (eQuilibrator); also called Aminophospholipid translocase (pe1819Z1829Z12Z)
H2O [inside] + ATP [inside] + phosphatidylethanolamine (18:1(9Z)/18:3(5Z,9Z,12Z)) [inside] => ADP [inside] + Phosphate [inside] + H+ [inside] + phosphatidylethanolamine (18:1(9Z)/18:3(5Z,9Z,12Z)) [outside]
  Aminophospholipid translocase (pe1819Z1835Z9Z12Z), extracellular, rxn34439; dG'0 -6.3 +/- 0.1 kcal/mol (eQuilibrator); also called Aminophospholipid translocase (pe1819Z1835Z9Z12Z)
H2O [inside] + ATP [inside] + phosphatidylethanolamine (18:1(9Z)/18:4(5Z,9Z,12Z,15Z)) [inside] => ADP [inside] + Phosphate [inside] + H+ [inside] + phosphatidylethanolamine (18:1(9Z)/18:4(5Z,9Z,12Z,15Z)) [outside]
  Aminophospholipid translocase (pe1819Z1845Z9Z12Z15Z), extracellular, rxn34440; dG'0 -6.3 +/- 0.1 kcal/mol (eQuilibrator); also called Aminophospholipid translocase (pe1819Z1845Z9Z12Z15Z)
H2O [inside] + ATP [inside] + phosphatidylethanolamine (18:2(9Z,12Z)/18:3(5Z,9Z,12Z)) [inside] => ADP [inside] + Phosphate [inside] + H+ [inside] + phosphatidylethanolamine (18:2(9Z,12Z)/18:3(5Z,9Z,12Z)) [outside]
  Aminophospholipid translocase (pe1829Z12Z1835Z9Z12Z), extracellular, rxn34441; dG'0 -6.3 +/- 0.1 kcal/mol (eQuilibrator); also called Aminophospholipid translocase (pe1829Z12Z1835Z9Z12Z)
H2O [inside] + ATP [inside] + Phosphatidylglycerol (1-(11Z)-octadecenoyl,2-hexadecanoyl, 18:1(11Z)/16:0) [inside] => ADP [inside] + Phosphate [inside] + H+ [inside] + Phosphatidylglycerol (1-(11Z)-octadecenoyl,2-hexadecanoyl, 18:1(11Z)/16:0) [outside]
  Aminophospholipid translocase (pg18111Z160), extracellular, rxn34442; dG'0 -6.3 +/- 0.1 kcal/mol (eQuilibrator); also called Aminophospholipid translocase (pg18111Z160)
H2O [inside] + ATP [inside] + Phosphatidylglycerol (1-(9Z)-octadecenoyl,2-hexadecanoyl, 18:1(9Z)/16:0) [inside] => ADP [inside] + Phosphate [inside] + H+ [inside] + Phosphatidylglycerol (1-(9Z)-octadecenoyl,2-hexadecanoyl, 18:1(9Z)/16:0) [outside]
  Aminophospholipid translocase (pg1819Z160), extracellular, rxn34443; dG'0 -6.3 +/- 0.1 kcal/mol (eQuilibrator); also called Aminophospholipid translocase (pg1819Z160)
H2O [inside] + ATP [inside] + Phosphatidylglycerophosphate (1-(11Z)-octadecenoyl,2-hexadecanoyl, 18:1(11Z)/16:0) [inside] => ADP [inside] + Phosphate [inside] + H+ [inside] + Phosphatidylglycerophosphate (1-(11Z)-octadecenoyl,2-hexadecanoyl, 18:1(11Z)/16:0) [outside]
  Aminophospholipid translocase (pgp18111Z160), extracellular, rxn34444; dG'0 -6.3 +/- 0.1 kcal/mol (eQuilibrator); also called Aminophospholipid translocase (pgp18111Z160)
H2O [inside] + ATP [inside] + Phosphatidylglycerophosphate (1-(9Z)-octadecenoyl,2-hexadecanoyl, 18:1(9Z)/16:0) [inside] => ADP [inside] + Phosphate [inside] + H+ [inside] + Phosphatidylglycerophosphate (1-(9Z)-octadecenoyl,2-hexadecanoyl, 18:1(9Z)/16:0) [outside]
  Aminophospholipid translocase (pgp1819Z160), extracellular, rxn34445; dG'0 -6.3 +/- 0.1 kcal/mol (eQuilibrator); also called Aminophospholipid translocase (pgp1819Z160)
Selenite [outside] <=> Selenite [inside]
  Selenite transport via diffusion, cytosol, rxn34446; Rhea 34891, 34892, 34893, 34894; also called Selenite transport via diffusion; obsolete duplicate of rxn32983, rxn34529
Sulfate [outside] + Na+ [outside] <=> Sulfate [inside] + Na+ [inside]
  Sulfate:Na+ symporter, extracellular, rxn34447; also called Sulfate:Na+ symporter
Tegafur [outside] <=> Tegafur [inside]
  nucleobase transport, tegafur (extracellular), rxn34448; also called nucleobase transport, tegafur
Thioguanine [outside] <=> Thioguanine [inside]
  nucleobase transport, thioguanine (extracellular), rxn34449; also called nucleobase transport, thioguanine
Urea [outside] + Na+ [outside] <=> Urea [inside] + Na+ [inside]
  Urea active transporter, extracellular, rxn34450; also called Urea active transporter
Retinal [outside] <=> Retinal [inside]
  retinal transport (eyespot), rxn34451
2-Phosphoglycolate [outside] <=> 2-Phosphoglycolate [inside]
  2-Phosphoglycolate transport via passive diffusion, glyoxysomal, rxn34453; dG'0 0.0 +/- 0.6 kcal/mol (Group contribution); also called 2-Phosphoglycolate transport via passive diffusion; R_Intracellular_2_Phosphoglycolate_transport; obsolete duplicate of rxn31560, rxn34183
CoA [outside] + Acetyl-CoA [inside] <=> CoA [inside] + Acetyl-CoA [outside]
  Acetyl-CoA:CoA antiporter, glyoxysomal, rxn34454; also called Acetyl-CoA:CoA antiporter; obsolete duplicate of rxn34352, rxn34479
H+ [inside] + L-Asparagine [inside] <=> H+ [outside] + L-Asparagine [outside]
  Asparagine/H+ symporter, glyoxysomal, rxn34455; MetaCyc TRANS-RXN-262; BiGG AGP1_3, ASNt2, ASNt2m, ASNt2r, ASNt2rpp, ASNt7; also called Asparagine/H+ symporter; General amino acid permease AGP1; L-asparagine reversible transport via proton symport; L-asparagine transport in via proton symport; obsolete duplicate of rxn05508, rxn08161, rxn09782, rxn13230
L-Aspartate [outside] + H+ [outside] <=> L-Aspartate [inside] + H+ [inside]
  Amino acid transporter (asp-L), glyoxysomal, rxn34456; dG'0 0.0 +/- 1.0 kcal/mol (Group contribution); BiGG AGC1_2, AGP3_2, ASPt2, ASPt2m, ASPt2n, ASPt2pp; also called Amino acid transporter (asp-L); Aspartate-H+ symport; General amino acid permease AGP3; L-aspartate reversible transport via proton symport; obsolete duplicate of rxn05217, rxn09781, rxn09825, rxn13233, rxn34358, rxn39046
CoA [inside] + H+ [inside] <=> CoA [outside] + H+ [outside]
  CoA transport, glyxosyome, rxn34457; also called CoA transport; obsolete duplicate of rxn34203
H2O [inside] + ATP [inside] + Butyryl-CoA [outside] => ADP [inside] + Phosphate [inside] + H+ [inside] + Butyryl-CoA [inside]
  fatty acyl-CoA peroxisomal transport via ABC system (4:0), rxn34458; dG'0 -6.3 +/- 0.1 kcal/mol (eQuilibrator); also called fatty acyl-CoA transport via ABC system (4:0)
Formate [outside] + H+ [outside] <=> Formate [inside] + H+ [inside]
  formate transport out via proton symport, glyoxysomal, rxn34459; BiGG FORt2, FORt2pp; also called formate transport in via proton symport; formate transport out via proton symport; formate transport via proton symport (uptake only); obsolete duplicate of rxn05559, rxn08524, rxn34214, rxn34215, rxn34216
NADH [inside] + H+ [inside] <=> NADH [outside] + H+ [outside]
  NADH transport, glyoxysome, rxn34460; also called NADH transport; obsolete duplicate of rxn34247
10-Formyltetrahydrofolate [inside] <=> 10-Formyltetrahydrofolate [outside]
  10-Formyltetrahydrofolate glyoxysomal transport via diffusion, rxn34461; also called 10-Formyltetrahydrofolate transport via diffusion; obsolete duplicate of rxn31828, rxn34097
Acetoacetate [inside] <=> Acetoacetate [outside]
  Acetoacetate transport via diffusion, glyoxysome, rxn34462; dG'0 0.0 +/- 0.7 kcal/mol (Group contribution); MetaCyc TRANS-RXN0-281; BiGG ACACtex, U126; Rhea 29751, 29752, 29753, 29754; also called Acetoacetate transport via diffusion; EX_acac_e; TRANS-RXN0-281.cp; Transport of acetoacetate; obsolete duplicate of rxn08030, rxn10960, rxn13115, rxn29148, rxn33136
Acetaldehyde [inside] <=> Acetaldehyde [outside]
  acetaldehyde transport via diffusion, glyoxysome, rxn34463; BiGG ACALDt, ACALDtex, ACALDtm, ACALDtpp, U216; also called EX_acald_e; Transport of acetaldehyde; acetaldehyde diffusion; acetaldehyde reversible transport; obsolete duplicate of rxn08032, rxn08033, rxn09700, rxn13212
L-Alanine [inside] + Na+ [inside] <=> L-Alanine [outside] + Na+ [outside]
  Neutral amino acid transporter (ala-L), glyoxysomal, rxn34464; MetaCyc TRANS-RXN-125; BiGG ALAt4, ALAt4pp, ALAt4r, ALAt7; Rhea 29283, 29284, 29285, 29286; also called Alanine-Sodium symporter; Alanine-Sodiumsymporter; L-alanine transport in via sodium symport; L-alanine:Na+ symport; obsolete duplicate of rxn05215, rxn08102, rxn34485
L-Alanine [inside] + H+ [inside] <=> L-Alanine [outside] + H+ [outside]
  Amino acid transporter (ala-L), glyoxysomal, rxn34465; dG'0 0.0 +/- 0.8 kcal/mol (Group contribution); MetaCyc RXN0-5202; BiGG AGP1_2, ALAt2, ALAt2pp, ALAt2r, DIP5_2, GAP1_2; Rhea 29443, 29444, 29445, 29446; also called Amino acid transporter (ala-L); General amino acid permease AGP1; L-alanine reversible transport via proton symport; L-alanine transport in via proton symport; obsolete duplicate of rxn05496, rxn08101, rxn34486
5-10-Methenyltetrahydrofolate [inside] <=> 5-10-Methenyltetrahydrofolate [outside]
  5,10-Methenyltetrahydrofolate uptake carrier, glyoxysome, rxn34467; also called 5,10-Methenyltetrahydrofolate uptake carrier
trans-4-Hydroxy-L-proline [inside] <=> trans-4-Hydroxy-L-proline [outside]
  protein-linked hydroxyproline transport (Golgi), rxn34468; BiGG 4HPRO-LTtm; also called protein-linked hydroxyproline transport; trans-4-hydroxy-L-proline transport via diffusion; obsolete duplicate of rxn09791
S-Adenosyl-homocysteine [inside] <=> S-Adenosyl-homocysteine [outside]
  S-Adenosylhomocysteine transport, Golgi, rxn34469; BiGG AHCYStm, U150; also called S-Adenosylhomocysteine transport; S-adenosyl-L-homocysteine reversible transport; S-adenosyl-L-homocysteine transport; Transport of S-adenosyl-L-homocysteine; obsolete duplicate of rxn09785, rxn09828, rxn32485
S-Adenosyl-L-methionine [inside] <=> S-Adenosyl-L-methionine [outside]
  S-Adenosyl-L-methionine transport (Golgi), rxn34470; BiGG AMETtm, U149; also called S-Adenosyl-L-methionine transport; S-adenosyl-L-methionine transport; TRANS-RXNBWI-115551.cd; TRANS-RXNBWI-115551.ce; obsolete duplicate of rxn09784, rxn09826, rxn29883, rxn32578, rxn32583, rxn34146
H+ [outside] <=> H+ [inside]
  proton transport, Golgi, rxn34471; dG'0 0.0 +/- 0.0 kcal/mol (Group contribution); MetaCyc RXN-12351, RXN-14452, RXN0-1565, RXN0-1682, RXN0-1684, RXN0-1701; BiGG Htex; Rhea 34979, 34980, 34981, 34982; also called EX_h_e; RXN-12351.cp; R_TCM21; R_TCP22; obsolete duplicate of rxn08730, rxn11009, rxn22797, rxn31161, rxn31178, rxn31202
1-Aminocyclopropane-1-carboxylate [inside] <=> 1-Aminocyclopropane-1-carboxylate [outside]
  1-Aminocyclopropane-1-carboxylate transport, mitochondria, rxn34474; also called 1-Aminocyclopropane-1-carboxylate transport; obsolete duplicate of rxn34345
(R)-2,3-Dihydroxy-3-methylbutanoate [inside] <=> (R)-2,3-Dihydroxy-3-methylbutanoate [outside]
  2,3-Dihydroxy-3-methylbutanoate transport, mitochondria, rxn34475; also called 2,3-Dihydroxy-3-methylbutanoate transport; obsolete duplicate of rxn34346
2-Phospho-D-glycerate [inside] <=> 2-Phospho-D-glycerate [outside]
  glycerate transport, mitochondria, rxn34476; dG'0 0.0 +/- 0.8 kcal/mol (Group contribution); also called PPT2; triose phosphate/phosphate translocator, putative; glycerate transport; obsolete duplicate of rxn31165, rxn32552
H+ [inside] + GABA [inside] <=> H+ [outside] + GABA [outside]
  Gamma-aminobutyric acid permease, mitochondrial, rxn34477; dG'0 0.0 +/- 1.0 kcal/mol (Group contribution); MetaCyc TRANS-RXN-57; BiGG ABUTt2, ABUTt2pp, ABUTt2r, GABAt2, PUT4_4, UGA4_1; Rhea 28915, 28916, 28917, 28918; also called 4-aminobutanoate:proton symport; 4-aminobutyrate transport in via proton symport; Gamma-aminobutyric acid permease; Proline-specific permease; obsolete duplicate of rxn05564, rxn08027, rxn34350
H+ [inside] + 5-Formyltetrahydrofolate [inside] <=> H+ [outside] + 5-Formyltetrahydrofolate [outside]
  5-Formyltetrahydrofolate uptake carrier, mitochondria, rxn34478; also called 5-Formyltetrahydrofolate uptake carrier; obsolete duplicate of rxn34420
CoA [outside] + Acetyl-CoA [inside] <=> CoA [inside] + Acetyl-CoA [outside]
  Acetyl-CoA:CoA antiporter, mitochondrial, rxn34479; also called Acetyl-CoA:CoA antiporter; obsolete duplicate of rxn34352, rxn34454
O-Acetyl-L-serine [outside] <=> O-Acetyl-L-serine [inside]
  efflux pump for O-acetylserine, mitochondria, rxn34480; MetaCyc RXN0-1923; BiGG ACSERtex, ACSERtpp; Rhea 29659, 29660, 29661, 29662; also called O-Acetyl-L-serine export via facilitated transport; O-Acetyl-L-serine transport via diffusion; O-acetyl-L-serine export; RXN0-1923.ce; obsolete duplicate of rxn08059, rxn08060, rxn28608, rxn33475, rxn34353
Adenosine [inside] <=> Adenosine [outside]
  Equilibrative nucleoside transporter, mitochondrial, rxn34481; BiGG ADNtex; also called EX_adn_e; Equilibrative nucleoside transporter; adenosine transport via diffusion; obsolete duplicate of rxn08069, rxn11000, rxn32952
2-Oxoglutarate [inside] + Citrate [outside] <=> 2-Oxoglutarate [outside] + Citrate [inside]
  Dicarboxylate/tricarboxylate carrier (akg:cit), mitochondrial, rxn34482; also called Dicarboxylate/tricarboxylate carrier (akg:cit)
2-Oxoglutarate [inside] + Isocitrate [outside] <=> 2-Oxoglutarate [outside] + Isocitrate [inside]
  Dicarboxylate/tricarboxylate carrier (akg:icit), mitochondrial, rxn34483; also called Dicarboxylate/tricarboxylate carrier (akg:icit)
beta-Alanine [inside] <=> beta-Alanine [outside]
  beta-alanine transport, mitochondria, rxn34484; dG'0 0.0 +/- 0.8 kcal/mol (Group contribution); BiGG BALAtex; also called beta-alanine transport; beta-alanine transport via diffusion; obsolete duplicate of rxn08175, rxn34355
L-Alanine [inside] + Na+ [inside] <=> L-Alanine [outside] + Na+ [outside]
  Neutral amino acid transporter (ala-L), mitochondrial, rxn34485; MetaCyc TRANS-RXN-125; BiGG ALAt4, ALAt4pp, ALAt4r, ALAt7; Rhea 29283, 29284, 29285, 29286; also called Alanine-Sodium symporter; Alanine-Sodiumsymporter; L-alanine transport in via sodium symport; L-alanine:Na+ symport; obsolete duplicate of rxn05215, rxn08102, rxn34464
L-Alanine [inside] + H+ [inside] <=> L-Alanine [outside] + H+ [outside]
  Amino acid transporter (ala-L), mitochondrial, rxn34486; dG'0 0.0 +/- 0.8 kcal/mol (Group contribution); MetaCyc RXN0-5202; BiGG AGP1_2, ALAt2, ALAt2pp, ALAt2r, DIP5_2, GAP1_2; Rhea 29443, 29444, 29445, 29446; also called Amino acid transporter (ala-L); General amino acid permease AGP1; L-alanine reversible transport via proton symport; L-alanine transport in via proton symport; obsolete duplicate of rxn05496, rxn08101, rxn34465
H+ [inside] + Allantoin [inside] <=> H+ [outside] + Allantoin [outside]
  Allantoin permease, mitochondrial, rxn34487; BiGG ALLNt2, ALLTNt2r, ALLTNt2rpp, ALLTNt6; also called Allantoin permease; allantoin transport in via proton symport; obsolete duplicate of rxn05682, rxn08116
Allantoate [inside] <=> Allantoate [outside]
  allantoate transport via diffusion, mitochondria, rxn34488; BiGG ALLTTti, DAL5; also called Allantoate permease; allantoate irreversible uniport; allantoate transport via diffusion; obsolete duplicate of rxn09697
S-Adenosylmethioninamine [inside] <=> S-Adenosylmethioninamine [outside]
  S-Adenosylmethioninamine transport via diffusion, mitochondria, rxn34489; also called S-Adenosylmethioninamine transport via diffusion; obsolete duplicate of rxn32317, rxn34356
S-Adenosyl-L-methionine [outside] + S-Adenosyl-homocysteine [inside] <=> S-Adenosyl-L-methionine [inside] + S-Adenosyl-homocysteine [outside]
  S-Adenosyl-L-methionine reversible transport, mitochondrial, rxn34490; also called S-Adenosyl-L-methionine reversible transport; obsolete duplicate of rxn33692
L-Asparagine [inside] + Na+ [inside] <=> L-Asparagine [outside] + Na+ [outside]
  Asparagine/Na+ symporter, mitochondrial, rxn34491; also called Asparagine/Na+ symporter
L-Aspartate [inside] + Na+ [inside] <=> L-Aspartate [outside] + Na+ [outside]
  Aspartate:Na+ symporter, mitochondrial, rxn34493; also called Aspartate:Na+ symporter; obsolete duplicate of rxn34357
dATP [outside] + dADP [inside] <=> dATP [inside] + dADP [outside]
  Deoxynucleotide carrier (datp), mitochondrial, rxn34494; also called Deoxynucleotide carrier (datp)
dCTP [outside] + dCDP [inside] <=> dCTP [inside] + dCDP [outside]
  Deoxynucleotide carrier (dctp), mitochondrial, rxn34495; also called Deoxynucleotide carrier (dctp)
dGTP [outside] + dGDP [inside] <=> dGTP [inside] + dGDP [outside]
  Deoxynucleotide carrier (dgtp), mitochondrial, rxn34496; also called Deoxynucleotide carrier (dgtp)
S-Dihydroorotate [inside] <=> S-Dihydroorotate [outside]
  (S)-Dihydroorotate transport via diffusion, mitochondria, rxn34497; also called (S)-Dihydrooroate transport; (S)-Dihydroorotate transport via diffusion; obsolete duplicate of rxn09817
dTDP [inside] + TTP [outside] <=> dTDP [outside] + TTP [inside]
  Deoxynucleotide carrier (dttp), mitochondrial, rxn34498; also called Deoxynucleotide carrier (dttp)
L-Glutamine [inside] + H+ [inside] <=> L-Glutamine [outside] + H+ [outside]
  Vacuolar amino acid transporter (gln-L), mitochondrial, rxn34499; BiGG AGP1_4, DIP5_6, GAP1_8, GLNt2, GLNt2n, GLNt2r; also called General amino acid permease AGP1; L-glutamine reversible transport via proton symport; L-glutamine transport out via proton symport; amino acid transporter (gln-L); obsolete duplicate of rxn09678, rxn09814, rxn13302, rxn34375
L-Glutamate [outside] + GABA [inside] <=> L-Glutamate [inside] + GABA [outside]
  Glutamate:gamma-aminobutyrate antiporter, mitochondrial irreversible, rxn34500; MetaCyc TRANS-RXN-261; BiGG GLUABUTt7, GLUABUTt7pp; Rhea 28919, 28920, 28921, 28922; also called 4-aminobutyrate/glutamate antiport; Glutamate:gamma-aminobutyrate antiporter, irreversible; Glutamate:gamma-aminobutyrate antiporterirreversible; L-glutamate:4-aminobutanoate antiport; obsolete duplicate of rxn08628, rxn10136, rxn34376
L-Glutamate [inside] + Na+ [inside] <=> L-Glutamate [outside] + Na+ [outside]
  Glutamate:Na+ symporter, mitochondrial, rxn34501; BiGG GLUt4, GLUt4i, GLUt4pp; Rhea 29031, 29032, 29033, 29034; also called Glutamate:Na+ symporter; Na+/glutamate symport; obsolete duplicate of rxn05298, rxn08632, rxn34377
Glycine [inside] + Na+ [inside] <=> Glycine [outside] + Na+ [outside]
  Neutral amino acid transporter (gly), mitochondrial, rxn34502; BiGG GLYt4, GLYt4pp, GLYt4r, GLYt7; Rhea 68228, 68229, 68230, 68231; also called Neutral amino acid transporter (gly); glycine reversible transport via sodium symport; glycine transport in via sodium symport; obsolete duplicate of rxn08661, rxn10537, rxn34381
GMP [inside] <=> GMP [outside]
  GMP transport, mitochondria, rxn34503; MetaCyc TRANS-RXN0-565; BiGG GMPtex; also called GMP transport; GMP transport via diffusion; export of GMP; obsolete duplicate of rxn08664, rxn29336, rxn34542
H2O2 [inside] <=> H2O2 [outside]
  hydrogen peroxide transport via diffusion, mitochondria, rxn34504; dG'0 0.0 +/- 0.0 kcal/mol (Group contribution); MetaCyc TRANS-RXN-284, TRANS-RXN0-572; BiGG H2O2tex, H2O2tn; also called R_Intracellular_H2O2_transport; diffusion of hydrogen peroxide across the inner membrane; diffusion of hydrogen peroxide across the outer membrane; hydrogen peroxide transport; obsolete duplicate of rxn08685, rxn13308, rxn31565